Relations of Homo sapiens HSP90AB2P in Comparative Toxicogenomics Database, through Pathway Commons
Pathway Commons computed the links between genes from records about chemicals. Many just mean that two genes share a chemical or a treatment in the cited papers.

HSP90AB2P has its state changed by CYP1A2 [PMID 12814970, 27156127]; CYP1B1 [PMID 15479032, 27156127]; SLC22A6 [PMID 21244849, 27156127].
HSP90AB2P is affected by (-)-epigallocatechin 3-gallate [PMID 31195006]; 3,3',5-triiodo-L-thyronine [PMID 23397585]; butanal [PMID 26079696]; cadmium atom [PMID 24376830]; caffeine [PMID 31195006]; genistein [PMID 27156127]; ivermectin [PMID 32959892]; paracetamol [PMID 22230336]; silver(1+) nitrate [PMID 22831968]; vorinostat [PMID 20543569].
HSP90AB2P is in a complex with ESR1.